Complex: Septin1-Septin2-pnut complex
Organism: Drosophila melanogaster
Complex Portal accession: CPX-26526
Assembly: Heterohexamer

Complex regulates actomyosin ring assembly, contraction and disassembly during cell wound repair, playing a key role in preventing cell damage and death during physiological and environmental stresses. Interacts with F-actin and promotes its bundling and bending. Complex formation and function is regulated by Anillin (Q9V4P1).

Properties: The Septin1-Septin2-pnut complex (this complex) consists of corresponding components from the same two Septin groups as the Septin4-Septin5-pnut complex (CPX-26529). However, the two differ in their degree of F-actin bending activities with this complex able to direct a higher curvuture of actin filaments, enabling differential regulation of actin dynamics. Septin organisation is controlled and canonical hetero-hexamer Septin complexes is thought to be required for the generation of curved actin filaments.

Gene Ontology: mitotic cytokinesis (GO:0000281); septin complex (GO:0031105); septin ring (GO:0005940); photoreceptor cell development (GO:0042461)

Components:
1. pnut (Protein peanut, UniProt P40797), 2 copies
2. Septin1 (Septin-1, UniProt P42207), 2 copies
3. Septin2 (Septin-2, UniProt P54359), 2 copies

PDB structures: 8DKT
Evidence: physical interaction evidence used in manual assertion (ECO:0000353); intact:EBI-16096744
References: PMID 40171709, PMID 24633326, PMID 36576069